Organism: Saccharomyces cerevisiae S288C
Source: YHTP2008, clusters from affinity purification and mass spectrometry

Subunits:
- LAS17
- SLA1
- VRP1
- YPT7

Related known complex: actin-associated proteins

Complex: High-throughput cluster 106